Protein: PTH1R (parathyroid hormone 1 receptor)
Organism: Homo sapiens
Source: PhosphoSitePlus regulatory sites
Protein type: GPCR, family 2; Membrane protein, integral; Membrane protein, multi-pass; Receptor, GPCR
UniProt: Q03431

Modified sites with a known effect (10):
- T387 phosphorylation: NIVRVLAtKLRETNA | domain 7tm_2 | function: molecular association, regulation; ubiquitination | protein binding: ARRB1 (induced) | note: abrogation of phosphorylation at positions T387and T392 dramatically decreased  PTHR  ubiquitination | PMID 29444827
- K388 ubiquitylation: IVRVLATkLRETNAG | domain 7tm_2 | function: ubiquitination | note: abrogation of phosphorylation at positions T387and T392 dramatically decreased  PTHR  ubiquitination | PMID 29444827
- T392 phosphorylation: LATKLREtNAGRCDT | domain 7tm_2 | function: molecular association, regulation; ubiquitination | protein binding: ARRB1 (induced) | note: abrogation of phosphorylation at positions T387and T392 dramatically decreased  PTHR  ubiquitination | PMID 29444827
- K484 ubiquitylation: WTLALDFkRKARSGS | function: ubiquitination | note: abrogation of phosphorylation at positions T387and T392 dramatically decreased  PTHR  ubiquitination | PMID 29444827
- S491 phosphorylation: KRKARSGsSSYSYGP | function: receptor internalization, induced; molecular association, regulation | protein binding: ARR3 (induced) | note: S503 AND T504 IN THE SECOND CLUSTER ARE RESPONSIBLE FOR 70% OF ARRESTIN3 RECRUITMENT | PMID 27623777
- S492 phosphorylation: RKARSGSsSYSYGPM | function: receptor internalization, induced; molecular association, regulation | protein binding: ARR3 (induced) | note: S503 AND T504 IN THE SECOND CLUSTER ARE RESPONSIBLE FOR 70% OF ARRESTIN3 RECRUITMENT | PMID 27623777
- S493 phosphorylation: KARSGSSsYSYGPMV | function: receptor internalization, induced; molecular association, regulation | protein binding: ARR3 (induced) | note: S503 AND T504 IN THE SECOND CLUSTER ARE RESPONSIBLE FOR 70% OF ARRESTIN3 RECRUITMENT | PMID 27623777
- Y494 phosphorylation: ARSGSSSySYGPMVS | function: intracellular localization | process: cell differentiation, induced; cytoskeletal reorganization | note: length of dendrites was decreased in Y494F cells;   Y-PTH1R localizes to dendrites during osteoblast-to-osteocyte differentiation in vivo; Y494-phosphorylation site speci?cally contributed to polymerization of actin ?laments | PMID 29507819
- T503 phosphorylation: YGPMVSHtSVTNVGP | function: receptor internalization, induced; molecular association, regulation | protein binding: ARR3 (induced) | note: S503 AND T504 IN THE SECOND CLUSTER ARE RESPONSIBLE FOR 70% OF ARRESTIN3 RECRUITMENT | PMID 27623777
- S504 phosphorylation: GPMVSHTsVTNVGPR | function: receptor internalization, induced; molecular association, regulation | protein binding: ARR3 (induced) | note: S503 AND T504 IN THE SECOND CLUSTER ARE RESPONSIBLE FOR 70% OF ARRESTIN3 RECRUITMENT | PMID 27623777
